Kinetic measurements of one enzymatic reaction
Zea mays: cytokinin dehydrogenase (EC 1.5.99.12), CKX1 (Q9T0N8). Source: Catalytic reaction of cytokinin dehydrogenase: preference fro quinones as electron acceptors (PMID 14965342).
  - forward direction; rate law Ternary Complex Mechanism; recombinant; pH 6.5, 37 °C; concentration(unknown compound) 4.5e-09 to 7.3e-07 M, kcat 0.7 s^-1, Km(Kinetin) 7e-05 M, concentration(Kinetin) 0.00015 M

Reaction: H2O + O2 + Kinetin <-> H2O + Adenine + Aldehyde (SABIO-RK)